# TIMELESS
Organism: Homo sapiens
Identifier: Q9UNS1
Protein name: Protein timeless homolog

Regulation collected from pathway and interaction resources:
1. TIPIN (TIMELESS-interacting protein) activates TIMELESS [HINT, HPRD, IntAct, SPIKE, Wang; PMID 17116885, 33961781, 34694004, 34700328, 37506699, 12875843, 32705708, 17644383]
2. Signalling regulators without a cited paper, each activates TIMELESS: BMAL1, CLOCK, NPAS2 [Wang]
3. Signalling regulators without a cited paper, each inhibits TIMELESS: YWHAZ [Wang]
4. NR3C1 (Glucocorticoid receptor) induces transcription of TIMELESS [SIGNOR; PMID 19805059]
5. hsa-miR-129-3p targets the mRNA of TIMELESS [miRTarBase; PMID 37550944]
6. Binding partners, no direction known: ATRIP [BioGRID, Wang; PMID 15798197]; CLSPN [HINT, SPIKE, Wang; PMID 21478680, 34694004, 34700328, 37506699, 18451105]; CRY2 [HPRD, SPIKE; PMID 15798197]; MCM10+MCM2+MCM3+MCM4+MCM5+MCM6+MCM7 [SPIKE; PMID 17644383]; PCNA [SPIKE; PMID 18451105]; PER1 [HPRD, Wang; PMID 9856465]

Intercellular roles and location: intracellular, transmembrane
SIGNOR pathways: Circadian clock